Compound: Uracil 5-carboxylate
KEGG compound C03030
Also called: Uracil 5-carboxylic acid; 5-Carboxyuracil

[Properties]
Formula: C5H4N2O4
Exact mass: 156.0171
Mol weight: 156.10

[Reactions]
Uracil 5-carboxylate <=> Uracil + CO2 (R00973, EC 4.1.1.66)
Uracil 5-carbaldehyde + 2-Oxoglutarate + Oxygen <=> Uracil 5-carboxylate + Succinate + CO2 (R08611, EC 1.14.11.6)

[Cross-references]
CAS: 23945-44-0
PubChem: 5935
ChEBI: 17477
PDB-CCD: 5CU[PDBj]
J-GLOBAL: J39.644C
